PI3K AKT signaling
Parkinson's Disease Map. Organism: Homo sapiens.

Steps:
- GDNF [astrocyte] => GDNF (transport; PMID 19672295, 21144600)
- GFRA1 [neuron] + GDNF => GDNF:GFRA1 [neuron] (PMID 21144600)
- GDNF:GFRA1 [neuron] + RET [neuron] => GFRA1:GDNF:RET {phosphorylated, active} [neuron] (PMID 23220632, 26555190, 21144600)
- GFRA1:GDNF:RET {phosphorylated, active} [neuron] activates RTK activity (PMID 21144600)
- GFRA1:GDNF:RET {phosphorylated, active} [neuron] triggers PI3K cascade [neuron] (PMID 26555190, 21144600)
- GFRA1:GDNF:RET {phosphorylated, active} [neuron] activates ERK1 and ERK2 cascade [neuron] (PMID 26555190, 21144600)
- GFRA1:GDNF:RET {phosphorylated, active} [neuron] activates Akt pathway [neuron] (PMID 26555190, 21144600)
- RTK activity activates PI3K cascade [neuron] (PMID 19963289)
- PI3K cascade [neuron] triggers PDPK1 {active} [neuron] (PMID 25009465, 23151077, 19963289, 20842175)
- AKT1 [neuron] => AKT1 {phosphorylated at S473, active} [neuron] (catalysed by PDPK1 {active} [neuron], mTORC2 [neuron]; inhibited by ROCK2 [neuron]; requires Akt pathway [neuron]; PMID 21303898, 25009465, 24466133, 25324725, 23802099, 19118169, 19963289, 21708191, 23087045, 24832597, 20842175, 26968346)
- AKT1 {phosphorylated at S473, active} [neuron] => AKT1 [neuron] (catalysed by PHLPP1 [neuron], DDIT3 [neuron]; inhibited by ATP [neuron]; PMID 21303898, 21711983, 23802099, 22761832, 24285894)
- AKT1 {phosphorylated at S473, active} [neuron] activates mTORC1 {active} [neuron] (PMID 19143635, 23802099, 21307646)
- RPS6KB1 [neuron] => RPS6KB1 {phosphorylated at T389} [neuron] (catalysed by mTORC1 {active} [neuron]; PMID 21329690)
- mTORC1 {active} [neuron] => mTORC1 {active} [neuron] (catalysed by Ragulator:SLC38A9:RAGs [lysosome]; PMID 27621362, 26968346)
- mTORC1 {active} [neuron] => mTORC1 {active} [neuron] (catalysed by LYNUS [neuron]; PMID 27621362, 26968346)
- TFEB {active} [neuron] => TFEB {phosphorylated at S211} [neuron] (inhibited by Calcineurin {active} [neuron]; catalysed by mTORC1 {active} [neuron], MAPK1 [neuron]; PMID 22517549, 25720963, 21680833, 22692423, 22343943, 26000950, 27299292)
- EIF4EBP1 [neuron] => EIF4EBP1 {phosphorylated} [neuron] (catalysed by LRRK2 [neuron], mTORC1 {active} [neuron]; PMID 23082216, 20090955, 18701920, 21159966)
- IRS1 {phosphorylated at T, active} [neuron] => IRS1 {phosphorylated at T, active} [neuron] (catalysed by MAPK14 {phosphorylated at T180} [neuron], RPS6KB1 {phosphorylated at T389} [neuron], protofibril (SNCA) [neuron]; inhibited by PP2A (PPP2CB:PPP2CA) [neuron]; PMID 25813876, 20548331, 18287535)
- RPS6KB1 {phosphorylated at T389} [neuron] activates translation [neuron] (PMID 21329690)
- IRS1 {phosphorylated at T, active} [neuron] triggers PI3K cascade [neuron] (PMID 21303898, 19861158, 19963289, 18287535)
- IRS1 {phosphorylated at T, active} [neuron] => (degraded) (PMID 25813876)
- translation [neuron] may activate neuron death [neuron] (PMID 24725399, 19684592, 24725412)
- TFEB {phosphorylated at S211} [neuron] + 14-3-3 [neuron] => 14-3-3:TFEB {phosphorylated at S211} [neuron] (catalysed by GSK3B {active} [neuron]; PMID 22692423, 27299292, 22576015)
- SNCA [neuron] + TFEB {phosphorylated at S211} [neuron] => SNCA:TFEB {phosphorylated at S211} [neuron] (PMID 23610405, 27299292)
- SNCA:TFEB {phosphorylated at S211} [neuron] => TFEB {phosphorylated at S211}:SNCA [Lewy body] (transport; PMID 27299292)
- EIF4EBP1 {phosphorylated} [neuron] + AGO2 [neuron] => 4EBP1:AGO2 (AGO2:EIF4EBP1 {phosphorylated}) [neuron] (association; catalysed by LRRK2 [neuron]; PMID 20671708)
- ROS inhibits IGF1R {active} [neuron] (PMID 16877542)
- IGF1R {active} [neuron] activates RTK activity (PMID 19963289)
- IRS1 [neuron] => IRS1 {phosphorylated at T, active} [neuron] (catalysed by IGF1R {active} [neuron], INS:INSR {active} [neuron]; PMID 25813876, 20548331, 18287535)
- INS activates IGF1R {active} [neuron] (PMID 19861158)
- INSR [neuron] + INS => INS:INSR {active} [neuron] (PMID 25813876)
- INS:INSR {active} [neuron] => INS:INSR {active} [endocytic vesicle] (transport)
- INS:INSR {active} [endocytic vesicle] => INSR [endocytic vesicle] + INS [endocytic vesicle]
- INS [endocytic vesicle] => (degraded) (catalysed by IDE {active} [endocytic vesicle]; PMID 26228656)
- INSR [endocytic vesicle] => INSR [neuron] (transport)
- IGF1 activates IGF1R {active} [neuron] (PMID 25813876, 20548331, 18287535)
- GPCR activity activates PI3K cascade [neuron] (PMID 19963289)
- NGF + NTRK1 [neuron] => NGF receptor (NTRK1:NGF) {active} [neuron] (PMID 25250333, 12913110)
- NGF receptor (NTRK1:NGF) {active} [neuron] activates PI3K cascade [neuron] (PMID 25250333)
- NEDD4 [neuron] inhibits IGF1R {active} [neuron] (PMID 22875931)
- SNCA [neuron] inhibits Akt pathway [neuron] (PMID 23220632)
- SNCA [neuron] inhibits ERK1 and ERK2 cascade [neuron] (PMID 23220632)
- SNCA [neuron] => protofibril (SNCA) [neuron] (PMID 25813876)
- protofibril (SNCA) [neuron] inhibits PP2A (PPP2CB:PPP2CA) [neuron] (PMID 25813876)
- IDE [neuron] + protofibril (SNCA) [neuron] => IDE:SNCA protofibril (protofibril (SNCA):IDE) [endocytic vesicle] (PMID 26228656)
- PP2A (PPP2CB:PPP2CA) [neuron] inhibits RPS6KB1 {phosphorylated at T389} [neuron] (PMID 25813876)
- IDE:SNCA protofibril (protofibril (SNCA):IDE) [endocytic vesicle] activates IDE {active} [endocytic vesicle] (PMID 26228656)
- CCN4 [neuron] triggers PI3K cascade [neuron] (PMID 23151077, 22475393)
- cytosolic calcium ion homeostasis [neuron] may activate PI3K cascade [neuron] (PMID 20146080, 20842175)
- PTEN [neuron] inhibits PI3K cascade [neuron] (PMID 19861158)
- RPS6KB1 [neuron] inhibits mTORC2 [neuron] (PMID 19963289)
- LRRK2 {mutated G2019S} [neuron] activates autophagy [neuron] (PMID 20526321, 24725399, 23813973, 22407749)
- LRRK2 {mutated G2019S} [neuron] activates LRRK2 [neuron] (PMID 24725399, 24725412)
- LRRK2 {mutated G2019S} [neuron] may inhibit proteolysis [neuron] (PMID 22407749)
- LRRK2 {mutated G2019S} [neuron] activates LRRK2 [neuron] (PMID 20671708, 25899482, 24725412, 22988863, 25251388)
- LRRK2 {mutated G2019S} [neuron] activates LRRK2 [neuron] (PMID 20671708)
- autophagy [neuron] may activate amino acid [neuron] (PMID 26968346)
- amino acid [neuron] may activate mTORC1 {active} [neuron] (PMID 27621362, 23361334, 26968346)
- AGO2 [neuron] + mir-184 [neuron] + Let7 mRNA [neuron] => RISC (miRNA (Let7 mRNA:mir-184):AGO2) [neuron] (association; inhibited by LRRK2 [neuron]; PMID 20671708, 23600457)
- RPS15 [neuron] => RPS15 {phosphorylated at T136} [neuron] (catalysed by LRRK2 [neuron]; PMID 24725399, 24725412)
- TFDP1 mRNA [neuron] => (degraded) (catalysed by RISC (miRNA (Let7 mRNA:mir-184):AGO2) [neuron]; PMID 20671708, 23600457)
- E2F1 mRNA [neuron] => (degraded) (catalysed by RISC (miRNA (Let7 mRNA:mir-184):AGO2) [neuron]; PMID 20671708, 23600457)
- RPS15 {phosphorylated at T136} [neuron] activates translation [neuron] (PMID 24725399, 24725412)
- AMPK {active} [neuron] inhibits mTORC1 {active} [neuron] (PMID 22539004, 23361334)
- AMPK {active} [neuron] may activate autophagy [neuron] (PMID 26968346)
- EIF4E [neuron] activates translation [neuron] (PMID 22378780, 22610403, 18701920, 21159966)
- EIF4E [neuron] + EIF4EBP1 [neuron] => EIF4E:EIF4EBP1 [neuron] (PMID 22378780, 22610403, 18701920, 21159966)
- E2F1 mRNA [neuron] => E2F1 [neuron] (translation; PMID 20671708)
- E2F1 [neuron] activates translation [neuron] (PMID 20671708)
- TFDP1 mRNA [neuron] => TFDP1 [neuron] (translation; PMID 20671708)
- TFDP1 [neuron] activates translation [neuron] (PMID 20671708)
- rapamycin [neuron] inhibits neuron death [neuron] (PMID 19684592)
- rapamycin [neuron] inhibits mTORC1 {active} [neuron] (PMID 23610405, 21772323, 20089925, 19684592)
- ER stress [neuron] activates EIF2AK3 [neuron] (PMID 27299292, 26813791)
- ER stress [neuron] activates EIF2A {phosphorylated at S51} [neuron] (PMID 22539924, 23804767, 17254549, 24353213)
- EIF2AK3 [neuron] activates Ca2+ [neuron] (PMID 27299292, 26813791)
- Ca2+ [neuron] activates Calcineurin {active} [neuron] (PMID 26813791, 27299292)
- Ca2+ [neuron] activates Calcineurin {active} [neuron] (PMID 25720963, 26000950)
- EIF2A {phosphorylated at S51} [neuron] inhibits translation [neuron] (PMID 22539924, 23804767, 17254549, 24353213)
- ROS [neuron] activates MCOLN1 {active} [lysosome] (PMID 27357649)
- Ca2+ [lysosome] => Ca2+ [neuron] (transport; catalysed by MCOLN1 {active} [lysosome]; PMID 25720963, 26000950)
- caloric restriction [neuron] activates MCOLN1 {active} [lysosome] (PMID 27621362)
- LRRK2 {mutated I2020T} [neuron] activates LRRK2 [neuron] (PMID 24725399, 24725412)
- v-ATPase {active} [lysosome] activates Ragulator:SLC38A9:RAGs [lysosome] (PMID 27621362, 27197071)
- PRKCD [neuron] inhibits GSK3B {active} [neuron] (PMID 27617930)

Genes: EIF4E, EIF4EBP1, NTRK1, NGF, AGO2, MIRLET7A1, MIR184, SLC38A9, YWHAQ, TFEB, SNCA, PPP2CB, PPP2CA, INS, INSR, IDE, GFRA1, GDNF, RET, LRRK2, PTEN, MAPK14, CCN4, IRS1, RPS15, ROCK2, E2F1, PRKCD, NEDD4, GSK3B, IGF1, MCOLN1, MAPK1, TFDP1, AKT1, PHLPP1, EIF2AK3, RPS6KB1, EIF2A, IGF1R, DDIT3, PDPK1

Small molecules and drugs: Ca2+, amino acid, ATP, ROS, rapamycin

Outcomes and processes: ER stress, Akt pathway, autophagy, caloric restriction, ERK1 and ERK2 cascade, translation, LYNUS, proteolysis, PI3K cascade, RTK activity, cytosolic calcium ion homeostasis, GPCR activity, neuron death